Pathway figure: Tau neuroinflammatory cascade
Paper: Who fans the flames of Alzheimer's disease brains? Misfolded tau on the crossroad of neurodegenerative and inflammatory pathways. Norbert Zilka, et al. J Neuroinflammation. 2012;9:47-47. PMC3334709, Figure 4
Candidate Homo sapiens genes, from OCR of the figure and alias matching: IL6, CDK5, IL1B, CD68

Caption: Tau neuroinflammatory cascade. In early stages of tau structural metamorphosis, some proinflammatory cytokines (IL-1, IL6 and TNF-α) and chemokines (fractalkine) can modify tau phosphorylation patterns and thus change the structure and function of tau protein. The major sources of proinflammatory cytokines are activated microglia and astrocytes. Glial cells can be activated by different inducers, including misfolded tau protein. At this stage, however, the phosphorylated tau protein would not necessarily aggregate into the filamentous structures (A). In later stages, when misfolded hyperphosphorylated tau proteins form mature NFTs, inflammation could either accelerate or modify tangle formation. Several components of the brain's immune system, including cytokines and proteins of the complement pathway, have been shown to be involved in the molecular dialogue between activated glial cells and tangle-bearing neurons (B).
